Mesophyll, leaf
Arabidopsis thaliana, GreenCells

Tissue: leaf

Markers from single-cell data (lncRNA) (139):
- STRG.10384
- ATHA_LNC000402
- STRG.15670
- ATHA_LNC000647
- STRG.10968
- STRG.2890
- STRG.15605
- STRG.12999
- STRG.6642
- STRG.17604
- AT3G06325 (ncRNA)
- STRG.7041
- ATHA_LNC000689
- AT1G25098 (ncRNA)
- STRG.5933
- ATHA_LNC000532
- ATHA_LNC000415
- ATHA_LNC000167
- ATHA_LNC000642
- ATHA_LNC000278
- ATHA_LNC000490
- AT5G09125 (ncRNA)
- ATHA_LNC000118
- STRG.14766
- STRG.4663
- AT5G02645 (ncRNA)
- ATHA_LNC000399
- ATHA_LNC000288
- STRG.10417
- ATHA_LNC000447
- ATHA_LNC000044
- AT1G29357 (ncRNA)
- AT5G65575 (ncRNA)
- STRG.16689
- ATHA_LNC000030
- STRG.13025
- AT3G52535 (ncRNA)
- ATHA_LNC000252
- AT1G04047 (ncRNA)
- ATHA_LNC000730
- ATHA_LNC000724
- STRG.17179
- AT3G06355 (ncRNA)
- STRG.12935
- STRG.9376
- STRG.5095
- STRG.11006
- STRG.12056
- AT1G56612 (ncRNA)
- AT1G67792 (ncRNA)
- EL0204
- ATHA_LNC000435
- AT1G67365 (ncRNA)
- STRG.8298
- STRG.21711
- AT1G07728 (ncRNA)
- STRG.13682
- ATHA_LNC000568
- ATHA_LNC000320
- ATHA_LNC000460
- AT4G36052 (ncRNA)
- STRG.14149
- STRG.7014
- ATHA_LNC000007
- ATHA_LNC000491
- STRG.2817
- ATHA_LNC000596
- STRG.6085
- ATHA_LNC000054
- ATHA_LNC000041
- ATHA_LNC000084
- ATHA_LNC000195
- AT3G07775 (ncRNA)
- ATHA_LNC000464
- ATHA_LNC000592
- AT1G05483 (ncRNA)
- ATHA_LNC000597
- ATHA_LNC000226
- STRG.3019
- ATHA_LNC000330
- ATHA_LNC000327
- ATHA_LNC000017
- AT1G04103 (ncRNA)
- ATHA_LNC000485
- AT3G09105 (ncRNA)
- ATHA_LNC000287
- ATHA_LNC000215
- ATHA_LNC000184
- ATHA_LNC000175
- STRG.11839
- STRG.17277
- STRG.19376
- EL0104
- ATHA_LNC000155
- ATHA_LNC000031
- ATHA_LNC000318
- ATHA_LNC000373
- ATHA_LNC000158
- ATHA_LNC000366
- STRG.1956
- ATHA_LNC000513
- ATHA_LNC000379
- ATHA_LNC000124
- ATHA_LNC000035
- ATHA_LNC000558
- ATHA_LNC000618
- ATHA_LNC000545
- STRG.10034
- STRG.12441
- STRG.14910
- ATHA_LNC000537
- STRG.18497
- STRG.10495
- STRG.6547
- STRG.20123
- AT3G46668 (ncRNA)
- AT2G26355 (ncRNA)
- AT3G03165 (ncRNA)
- STRG.8415
- AT5G09443 (ncRNA)
- STRG.18495
- STRG.3677
- AT2G14115 (ncRNA)
- STRG.1264
- AT3G59068 (ncRNA)
- AT1G69587 (ncRNA)
- STRG.7953
- ATHA_LNC000138
- STRG.11353
- STRG.4184
- ATHA_LNC000072
- STRG.12955
- AT5G06865 (ncRNA)
- AT2G09965 (ncRNA)
- ATHA_LNC000074
- AT1G13448 (ncRNA)
- STRG.6433
- AT2G47895 (ncRNA)
- STRG.9278
